# Hfe
Organism: Mus musculus
Protein name: Hereditary hemochromatosis protein homolog

Ligands in cell-cell communication lists:
1. B2m (Beta-2-microglobulin): listed by Baccin 2020, Cain 2020, ConnectomeDB2025, LIANA mouse consensus, OmniPath ligrecextra, Skelly 2018; inferred from the human pair; secreted ligand; curators' verdict: incorrect; PMID 39128984, 10791995, 20618438, 9546397, 33961781, 10638746, 15965644, 17145710
2. Hjv (Hemojuvelin): listed by ConnectomeDB2025; inferred from the human pair; PMID 22728873
3. Rgma (Repulsive guidance molecule A): listed by LIANA mouse consensus
4. Trf: listed by LIANA mouse consensus